Curated chemical-gene interactions, Comparative Toxicogenomics Database
Organism: Cavia porcellus

The compound results in increased activity of protein:
- AHR (PMID 12926901)

Compound: liquorice decocta (MeSH C069074)
